Proposed model for the induction of the Vps34-autophagy pathway in ETV6 RUNX1-positive B-cell precursor acute lymphoblastic leukemia (BCP-ALL) cells
Autophagy inhibition as a potential future targeted therapy for ETV6-RUNX1-driven B-cell precursor acute lymphoblastic leukemia. Roel Polak, et al. Haematologica. 2019 Apr;104(4):738-748. PMC6442983, F7

Proposed model for the induction of the Vps34-autophagy pathway in ETV6 RUNX1-positive B-cell precursor acute lymphoblastic leukemia (BCP-ALL) cells. The ETV6-RUNX1 fusion protein can transcriptionally induce the expression of various transcription factors, including GATA1, GATA2, HEY1, and EGR1. ETV6-RUNX1 and its co-factor CBFβ, together with GATA1, HEY1 and EGR1 can activate the Vps34 promoter, resulting in enhanced Vps34 expression in ETV6-RUNX1-positive leukemic cells. Vps34, in turn, can initiate autophagy by forming a core autophagy-regulating complex with Beclin 1 and Vps15. This complex plays an important role in: 1) the early initiation (in complex with Atg14L); and 2) the vesicle elongation phase (together with UVRAG) of autophagosome formation. Induction of autophagy allows ETV6-RUNX1-positive cells to maintain homeostasis by degrading and recycling damaged proteins and organelles. In addition, activation of the autophagy program in ETV6-RUNX1-positive cells results in enhanced proliferation, survival and drug resistance. Inhibition of autophagy in ETV6-RUNX1-positive cells, by treatment with hydroxychloroquine (HCQ) or knockdown of Vps34, is sufficient to reduce proliferation and survival of leukemic blasts and to induce sensitization to L-Asparaginase.

Possible Homo sapiens genes, matched automatically to the figure's text: GATA1, GATA2, UVRAG, CCK
Possible Mus musculus genes, matched automatically to the figure's text: Gata1, Gata2, Uvrag, Cck
